Tetrahydrofolate interconversion in Rhodospirillum rubrum (strain ATCC 11170 / ATH 1.1.1 / DSM 467 / LMG 4362 / NCIMB 8255 / S1)

Class: One-carbon metabolism

Member: Bifunctional protein FolD, gene folD (Rru_A0557), UniProt Q2RWY4, EC 1.5.1.5, 3.5.4.9
  (6R)-5,10-methylene-5,6,7,8-tetrahydrofolate + NADP(+) = (6R)-5,10-methenyltetrahydrofolate + NADPH [RHEA:22812]
  (6R)-5,10-methenyltetrahydrofolate + H2O = (6R)-10-formyltetrahydrofolate + H(+) [RHEA:23700]
  Evidence for the pathway: by sequence model
Member: Serine hydroxymethyltransferase 1, gene glyA1 (Rru_A1142), UniProt Q2RVA2, EC 2.1.2.1
  (6R)-5,10-methylene-5,6,7,8-tetrahydrofolate + glycine + H2O = (6S)-5,6,7,8-tetrahydrofolate + L-serine [RHEA:15481]
  Cofactors: pyridoxal 5'-phosphate
  Location: Cytoplasm
  Evidence for the pathway: by sequence model
Member: Serine hydroxymethyltransferase 2, gene glyA2 (Rru_A1827), UniProt Q2RTB8, EC 2.1.2.1
  (6R)-5,10-methylene-5,6,7,8-tetrahydrofolate + glycine + H2O = (6S)-5,6,7,8-tetrahydrofolate + L-serine [RHEA:15481]
  Cofactors: pyridoxal 5'-phosphate
  Location: Cytoplasm
  Evidence for the pathway: by sequence model
